L-proline biosynthesis in Microcystis aeruginosa (strain NIES-843 / IAM M-2473)

Class: Amino-acid biosynthesis

Sub-pathway: L-glutamate 5-semialdehyde from L-glutamate
Step 1 of 2: Glutamate 5-kinase, gene proB (MAE_21650), UniProt B0JFY2, EC 2.7.2.11
  L-glutamate + ATP = L-glutamyl 5-phosphate + ADP [RHEA:14877]
  Location: Cytoplasm
  Evidence for the pathway: by sequence model
Step 2 of 2: Gamma-glutamyl phosphate reductase, gene proA (MAE_50300), UniProt B0JWW5, EC 1.2.1.41
  L-glutamate 5-semialdehyde + phosphate + NADP(+) = L-glutamyl 5-phosphate + NADPH + H(+) [RHEA:19541]
  Location: Cytoplasm
  Evidence for the pathway: by sequence model
